# Dimethylarginine dimethylaminohydrolases
Organism: Homo sapiens
Source: scConnect, family

Members (2):
1. DDAH1, DDAH2